Effect of differentially expressed miRNAs related to cisplatin resistance on MAPK signaling pathway
Exploring miRNA profile associated with cisplatin resistance in ovarian cancer cells. Yaman Alghamian, et al. Biochem Biophys Rep. 2025 Mar;41(NA). PMC11741906, F5

Effect of differentially expressed miRNAs related to cisplatin resistance on MAPK signaling pathway. Kyoto Encyclopedia of Genes and Genomes (KEGG) analysis was used to identify nine differentially expressed miRNAs' putative targets (highlighted by different colors). The yellow color indicates the target genes that are targeted by one of the miRNAs, the orange color indicates the target genes that are targeted by more than one miRNA, and the green color indicates the rest of the pathway genes that are not targeted by the studied miRNAs

Possible Homo sapiens genes, matched automatically to the figure's text: DAO, FLNA, AKT3, DAXX, MAX, NLK
